A KEGG ortholog group

Functional classification:
- KEGG Orthology (KO) > Brite Hierarchies > Protein families: genetic information processing > Membrane trafficking
- Membrane trafficking > Endosome - Golgi transport > Others > Others

Name of this ortholog: sortilin-related receptor
KEGG ortholog K24498
Symbol: SORL1

Genes in model organisms:
- Homo sapiens (human): SORL1
- Mus musculus (house mouse): Sorl1
- Rattus norvegicus (rat): Sorl1
- Danio rerio (zebrafish): sorl1

Cross-references:
- GO: 0030306 0001540 0005041

References:
- Morwald S et al. A novel mosaic protein containing LDL receptor elements is highly conserved in humans and chickens. Arterioscler Thromb Vasc Biol 17:996-1002 (1997) PMID:9157966
